Control of two-component response regulators

Organism: Bacillus subtilis 168
Source: SubtiWiki functional category

Genes and their functions:
- bceS (BSU_30390): resistance against toxic peptides
   product: two-component sensor kinase
   reaction: autophosphorylation, phosphorylation of bceR; ATP + protein L-histidine => ADP + protein N-phospho-L-histidine (according to UniProt)
   effectors: binding of bceB in the absence of bacitracin inhibits bceS autophosphorylation [PMID 25118291]
   modification: autophosphorylation on a His residue
   localization: cell membrane (according to Swiss-Prot)
- cheA (BSU_16430): chemotactic signal modulator
   product: two-component sensor kinase
   reaction: autophosphorylation, phosphorylation of cheY and cheB [PMID 11553614]; ATP + protein L-histidine => ADP + protein N-phospho-L-histidine (according to UniProt)
   effectors: phosphorylation of cheA is stimulated by interaction with the complex of deaminated mcpC-cheD [PMID 22931217]; the kinase activity of cheA is activated by chemoreceptors bound to cheD [PMID 23226535]
   modification: autophosphorylation on a His residue
   localization: membrane (according to UniProt); localizes to the cell poles [PMID 21098025]
- citS (BSU_07580): regulation of citrate uptake
   product: two-component sensor kinase
   reaction: autophosphorylation, phosphorylation of citT; ATP + protein L-histidine => ADP + protein N-phospho-L-histidine (according to UniProt)
   effectors: activity may be controlled by interaction with yflP [PMID 14499931]
   modification: autophosphorylation on a His residue
   localization: cell membrane (Heterogeneous) [PMID 16479537]
- comP (BSU_31690): regulation of genetic competence and quorum sensing
   product: two-component sensor kinase
   reaction: autophosphorylation; phosphorylation of comA when bound to comX; ATP + protein L-histidine => ADP + protein N-phospho-L-histidine (according to UniProt)
   effectors: comX (extracellular)
   modification: autophosphorylation on a His residue
   localization: cell membrane [PMID 18763711]
- cssS (BSU_33020): control of cellular responses to protein secretion stress
   product: two-component sensor kinase
   reaction: autophosphorylation, phosphorylation of cssR; ATP + protein L-histidine => ADP + protein N-phospho-L-histidine (according to UniProt)
   effectors: the extracellular loop domain is required for signal perception [PMID 22307758]
   modification: autophosphorylation on a His residue
   localization: cell membrane (according to Swiss-Prot); localized primarily at the division septum but also found in a punctate pattern with lower intensity throughout the cell cylinder [PMID 22307758]
- dctS (BSU_04450): regulation of the dctS-dctR-dctP operon
   product: two-component sensor kinase
   reaction: autophosphorylation, phosphorylation of dctR; ATP + protein L-histidine => ADP + protein N-phospho-L-histidine (according to UniProt)
   effectors: dctB and dctP act as co-sensors with dctS [PMID 24375102]
   modification: autophosphorylation on a His residue
   localization: cell membrane (according to Swiss-Prot)
- degS (BSU_35500): regulation of degradative enzyme and genetic competence
   product: two-component sensor kinase
   reaction: autophosphorylation, autodephosphorylation, phosphorylation of degU on Asp-56 [PMID 1901568]; ATP + protein L-histidine => ADP + protein N-phospho-L-histidine (according to UniProt)
   effectors: degQ (stimulation of autophosphorylation) [PMID 21965392]; inhibition of flagellar rotation stimulates kinase activity [PMID 23888912]
   modification: phosphorylation on Ser-76 [PMID 17218307], this stimulates phosphotransfer from His-189 to degU [PMID 21304896], the phosphorylyation is performed by prkD in vitro [PMID 21304896]; autophosphorylation on His-189
   localization: Cytoplasm (Homogeneous) [PMID 16479537]
- desK (BSU_19190): regulation of cold shock expression of des
   product: two-component sensor kinase
   reaction: autophosphorylation, phosphorylation of desR; ATP + desK L-histidine => ADP + desK-N-phospho-L-histidine (according to UniProt)
   cofactors: Mg2+ [PMID 36693130]
   effectors: unsaturated fatty acids are negative effectors of the system; acidic pH results in protonation of glutamate residues and breaking of intramolecular salt bridges, this results in helix destabilization, desR will not be activated [PMID 32823946]
   modification: autophosphorylation on a His residue
   localization: membrane (transmembrane segments)
- glnK (BSU_02440): regulation of the glsA-glnT operon
   product: two-component sensor kinase
   reaction: autophosphorylation, phosphorylation of glnL; ATP + protein L-histidine => ADP + protein N-phospho-L-histidine (according to UniProt)
   modification: autophosphorylation on a His residue
   localization: cell membrane (according to UniProt)
- kinA (BSU_13990): initiation of sporulation
   product: two-component sensor kinase
   reaction: autophosphorylation, phosphorylation of spo0F; mainly active in the older, inner regions of a colony (with kinB) [PMID 21097618]; ATP + protein L-histidine => ADP + protein N-phospho-L-histidine (according to UniProt)
   effectors: interaction with pxpB or sda inhibits autophosphorylation of kinA [PMID 9334321, 15023339]; autophosphorylation is inhibited by sivA and bslA [PMID 23335417]; activated by interaction with NAD(+) that indicated poor respiratory activity of the cell [PMID 23599347], this has been falsified [PMID 28449380]
   modification: autophosphorylation on a His residue
   localization: cytoplasm
- kinB (BSU_31450): initiation of sporulation
   product: two-component sensor kinase
   reaction: autophosphorylation, phosphorylation of spo0F; mainly active in the older, inner regions of a colony (with kinA) [PMID 21097618]; senses potassium level in the medium during initiation of sliding [PMID 26152584]; senses changes in respiratory activity [PMID 23599347]; senses nutrient starvation in MM medium to initiate sporulation [PMID 29314743]; ATP + protein L-histidine => ADP + protein N-phospho-L-histidine (according to UniProt)
   effectors: activity is triggered at low respiratory activity, this depends on a functional interaction with the respiration apparatus [PMID 23599347]
   modification: autophosphorylation on a His residue
   localization: cell membrane (integral membrane protein) [PMID 23599347]
- kinC (BSU_14490): initiation of sporulation
   product: two-component sensor kinase
   reaction: autophosphorylation, phosphorylation and dephosphorylation of spo0F as part of the phosphorelay [PMID 35012345]; direct phosphorylation of spo0A [PMID 19114652]; mainly active in the younger, outer regions of a colony (with kinD) [PMID 21097618]; phosphorylates spo0A in response to the presence of surfactin [PMID 22882210], this has been refuted [PMID 25701730]; required for initiation of sliding together with kinB [PMID 26152584]
   effectors: activity is triggered by potassium leakage [PMID 19114652], this has been refuted [PMID 25701730]; activity is triggered by polyisoprenoid lipids formed by yisP [PMID 20713508]; activity is stimulated by the interaction with floT [PMID 26297017]
   modification: autophosphorylation on a His residue
   localization: cell membrane (Heterogeneous) [PMID 16479537]; co-localizes with floT in discrete foci in the membrane [PMID 20713508]; the localization of kinC in membrane microdomains depends on floA and floT [PMID 22882210], this has been refuted [PMID 25701730]
- kinD (BSU_13660): initiation of sporulation
   product: two-component sensor kinase
   reaction: autophosphorylation, phosphorylation of spo0F, regulates the onset of sporulation by inhibiting the activity of spo0A until matrix, or a component therein, is sensed PubMed; dual role as a phosphatase or a kinase, activity is linked to the presence of extracellular matrix in the biofilms [PMID 20689749]; mainly active in the younger, outer regions of a colony (with kinC) [PMID 21097618]; ATP + protein L-histidine => ADP + protein N-phospho-L-histidine (according to UniProt)
   effectors: activity is stimulated by direct or indirect interaction with med [PMID 21622736]; may respond to the presence of extracellular glycerol bioRxiv; L-malate seems to trigger KinD activity [PMID 22716461], but this effect may be indirect due to the excretion of pyruvate that directly binds the extracytoplasmic sensing domain of KinD [PMID 23436677]; kinase activity is triggered and phosphatase activity is decreased by increased osmotic pressure [PMID 22882172]; activity is triggered in the presence of glycerol + manganese [PMID 23564171]
   modification: autophosphorylation on a His residue
   localization: cell membrane (according to UniProt)
- kinE (BSU_13530): initiation of sporulation
   product: two-component sensor kinase
   reaction: autophosphorylation, phosphorylation of spo0F; ATP + protein L-histidine => ADP + protein N-phospho-L-histidine (according to UniProt)
   modification: autophosphorylation on a His residue
- liaS (BSU_33090): control of liaR activity in response to bacitracin
   product: two-component sensor kinase
   reaction: autophosphorylation, phosphorylation of liaR; dephosphorylation of liaR in the absence of the stress signal [PMID 23279150]; ATP + protein L-histidine => ADP + protein N-phospho-L-histidine (according to UniProt)
   effectors: LiaS kinase activity is inhibited by liaF, phosphatase acitivity is maintained by liaF in the absence of the stress signal [PMID 23279150]
   modification: autophosphorylation on a His residue
   localization: cell membrane (according to UniProt)
- lnrJ (BSU_08290): involved in resistance to linearmycin
   product: two-component sensor kinase
   reaction: autophosphorylation, phosphorylation of lnrK; ATP + protein L-histidine => ADP + protein N-phospho-L-histidine (according to UniProt)
   modification: autophosphorylation on a His residue
   localization: cell membrane (according to UniProt)
- lytS (BSU_28930): control of pyruvate utilization
   product: two-component sensor kinase
   reaction: ATP + L-histidine => ADP + N-phospho-L-histidine (according to UniProt)
   modification: autophosphorylation on a His residue
   localization: membrane (putative, due to presence of 5 membrane-spanning domains, according to Uniprot)
- malK (BSU_31520): regulation of malate uptake
   product: two-component sensor kinase
   reaction: autophosphorylation, phosphorylation of malR; ATP + protein L-histidine => ADP + protein N-phospho-L-histidine (according to UniProt)
   modification: autophosphorylation on a His residue
   localization: cell membrane (according to UniProt)
- natK (BSU_02730): regulation of the natA-natB operon
   product: two-component sensor kinase
   reaction: autophosphorylation, phosphorylation of natR in response to sodium availability; ATP + protein L-histidine => ADP + protein N-phospho-L-histidine (according to UniProt)
   modification: autophosphorylation on a His residue
   localization: cell membrane (according to UniProt)
- phoR (BSU_29100): regulation of phosphate metabolism
   product: two-component sensor kinase
   reaction: autophosphorylation, phosphorylation of phoP; ATP + protein L-histidine => ADP + protein N-phospho-L-histidine (according to UniProt)
   effectors: activity is inhibited by binding of an intermediate of wall teichoic acid biosynthesis (lipid V composed of poly(glycerol phosphate) to the intracellular PAS domain of phoR [PMID 25315493]; the kinase activity is activated by an intermediate in the WTA biosynthetic pathway (product of tagA or tagB) [PMID 29644746]
   modification: autophosphorylation on a His residue in response to the the availability of an intermediate of wall teichoic acid bioynthesis, autophosphorylation is prevented by binding of this intermediate to the intracellular PAS domain of phoR [PMID 25315493]
   localization: cell membrane (according to UniProt)
- psdS (BSU_34710): resistance against toxic peptides
   product: two-component sensor kinase
   reaction: autophosphorylation, phosphorylation of psdR; ATP + protein L-histidine => ADP + protein N-phospho-L-histidine (according to UniProt)
   modification: autophosphorylation on a His residue
   localization: cell membrane (according to UniProt)
- resE (BSU_23110): regulation of aerobic and anaerobic respiration
   product: two-component sensor kinase
   reaction: autophosphorylation, phosphorylation of resD; ATP + protein L-histidine => ADP + protein N-phospho-L-histidine (according to UniProt)
   modification: autophosphorylation on a His residue
   localization: cell membrane (according to UniProt)
- rhgK (BSU_06950): unknown
   product: two-component sensor kinase
   reaction: autophosphorylation, phosphorylation of rhgL; ATP + protein L-histidine => ADP + protein N-phospho-L-histidine (according to UniProt)
   modification: autophosphorylation on a His residue
   localization: cell membrane (according to UniProt)
- walK (BSU_40400): control of cell wall metabolism
   product: two-component sensor kinase
   EC: 2.7.13.3
   reaction: autophosphorylation, phosphorylation of walR; ATP + protein L-histidine => ADP + protein N-phospho-L-histidine (according to UniProt)
   effectors: activity is modulated in response to changes in D,L-endopeptidase activity (via the extracellular PAS domain) [PMID 31808740]
   modification: autophosphorylation on a His residue
   localization: cell membrane [PMID 21219466]; part of the division septum in growing cells, interacts with the divisome [PMID 18573169]
   essential: yes
- ybdK (BSU_02010): unknown
   product: two-component sensor kinase
   reaction: autophosphorylation, phosphorylation of ybdJ; ATP + protein L-histidine => ADP + protein N-phospho-L-histidine (according to UniProt)
   modification: autophosphorylation on a His residue
   localization: cell membrane (according to UniProt)
- ycbM (BSU_02560): unknown
   product: two-component sensor kinase
   reaction: autophosphorylation, phosphorylation of ycbL (putative); ATP + protein L-histidine => ADP + protein N-phospho-L-histidine
   modification: autophosphorylation on a His residue
   localization: cell membrane (according to UniProt)
- yclK (BSU_03760): unknown
   product: two-component sensor kinase
   reaction: autophosphorylation, phosphorylation of yclJ; ATP + protein L-histidine => ADP + protein N-phospho-L-histidine (according to UniProt)
   modification: autophosphorylation on a His residue
   localization: cell membrane (according to UniProt)
- ydfH (BSU_05410): control of ydfJ expression
   product: two-component sensor kinase (NarL family)
   reaction: autophosphorylation, phosphorylation of ydfI; ATP + protein L-histidine => ADP + protein N-phospho-L-histidine (according to UniProt)
   modification: autophosphorylation on a His residue
   localization: cell membrane (according to UniProt)
- yhcY (BSU_09320): unknown
   product: two-component sensor kinase
   reaction: autophosphorylation, phosphorylation of yhcZ in a Asp residue; ATP + protein L-histidine => ADP + protein N-phospho-L-histidine (according to UniProt)
   modification: autophosphorylation on a His residue
   localization: cytoplasm (Homogeneous) [PMID 16479537]
- ykoH (BSU_13260): unknown
   product: two-component sensor kinase
   reaction: autophosphorylation, phosphorylation of ykoG; ATP + protein L-histidine => ADP + protein N-phospho-L-histidine (according to UniProt)
   modification: autophosphorylation on a His residue
   localization: cell membrane (according to UniProt)
- yrkQ (BSU_26420): unknown
   product: two-component sensor kinase
   reaction: autophosphorylation, phosphorylation of yrkP; ATP + protein L-histidine => ADP + protein N-phospho-L-histidine (according to UniProt)
   modification: autophosphorylation on a His residue
   localization: cell membrane (according to UniProt)
- yvfT (BSU_34070): unknown
   product: two-component sensor kinase
   reaction: autophosphorylation, phosphorylation of yvfU [PMID 33324680]; ATP + protein L-histidine => ADP + protein N-phospho-L-histidine (according to UniProt)
   modification: autophosphorylation on a His residue [PMID 33324680]
   localization: cell membrane (according to UniProt)
- yvrG (BSU_33210): regulation cell surface maintenance
   product: two-component sensor histidine kinase
   reaction: autophosphorylation, phosphorylation of the yvrHb response regulator [PMID 16306698]; ATP + protein L-histidine => ADP + protein N-phospho-L-histidine (according to UniProt)
   modification: autophosphorylation on a His residue
   localization: cell membrane (according to UniProt)
- ywpD (BSU_36350): unknown
   product: two-component orphan sensor kinase
- yxdK (BSU_39650): resistance against toxic peptides
   product: two-component sensor kinase
   reaction: autophosphorylation, phosphorylation of yxdJ; ATP + protein L-histidine => ADP + protein N-phospho-L-histidine (according to UniProt)
   modification: autophosphorylation on a His residue
   localization: cell membrane (according to UniProt)
- yxjM (BSU_38900): unknown
   product: two-component sensor kinase (NarL family)
   reaction: autophosphorylation, phosphorylation of yxjL; ATP + protein L-histidine => ADP + protein N-phospho-L-histidine (according to UniProt)
   modification: autophosphorylation on a His residue
   localization: cell membrane (according to UniProt)
- rapA (BSU_12430): control of sporulation initiation
   product: response regulator aspartate phosphatase
- rapB (BSU_36690): control of sporulation initiation
   product: response regulator aspartate phosphatase
- rapC (BSU_03770): control of comA activity
   product: response regulator aspartate phosphatase
   reaction: control of comA activity [PMID 12950917]
   effectors: binding of phrC to rapC prevents it from binding comA [PMID 12950917]
- rapD (BSU_36380): control of comA-dependent gene expression
   product: response regulator aspartate phosphatase
   reaction: control of comA-dependent gene expression [PMID 17227471]
- rapE (BSU_25830): control of sporulation initiation
   product: response regulator aspartate phosphatase
- rapF (BSU_37460): control of comA activity
   product: response regulator aspartate phosphatase
   reaction: control of comA activity [PMID 15968044]
   effectors: binding of phrF to rapF results in a conformational change of rapF and prevents it from binding comA [PMID 15968044, 22215984]
- rapG (BSU_40300): control of degU activity
   product: response regulator aspartate phosphatase
   reaction: control of degU activity [PMID 12950930]
   effectors: binding of phrG to rapG prevents it from binding degU [PMID 12950930]
- rapH (BSU_06830): control of sporulation initiation and comA activity
   product: response regulator aspartate phosphatase
   reaction: binds to and thereby inhibits comA activity [PMID 17581123]; RapH dephosphorylates spo0F-P and thereby controls the phosphorelay [PMID 17581123]; in addition to dephosphorylating spo0F, RapH can antagonize sporulation by sterically blocking phosphoryl transfer to and from spo0F  [PMID 21346797]
   effectors: interaction with phrH inhibits dephosphorylation of spo0F and sequestration of comA by rapH [PMID 21908671]
- rapI (BSU_05010): control of transfer of the mobile genetic element ICEBs1
   product: response regulator aspartate phosphatase
   reaction: binds ImmR and inhibits its activity, this results in induction of the genes for the transfer of the mobile genetic element ICEBs1 [PMID 17511812]
   effectors: binding of phrI indicates that neighbour cells do already contain the genetic element ICEBs1, this results in inactivation of RapI [PMID 17511812]
- rapJ (BSU_02820): control of the phosphorelay
   product: response regulator aspartate phosphatase
   reaction: dephosphorylates spo0F-P [PMID 21346797]
   effectors: the interaction with phrC inactivates rapJ [PMID 23526881]
- rapK (BSU_18910): control of comA activity
   product: response regulator aspartate phosphatase
   reaction: control of comA activity [PMID 16816200]
   effectors: binding of phrK inhibits RapK activity [PMID 16816200]
- cheV (BSU_14010): control of CheA activity
   product: CheA modulator
   modification: the C-terminal two-component receiver domain is phosphorylated on a Asp residue by cheA [PMID 11553614]
   localization: forms lateral clusters (phosphorylated form), but in the presence of high asparagine concentration (non-phosphorylated form) there is a reversible re-localization to the poles of the cell [PMID 21098025]
- degQ (BSU_31720): regulation of exoenzyme synthesis
   product: pleiotropic regulator
   reaction: stimulates autophosphorylation of degS [PMID 21965392]
- degR (BSU_21940): control of degU activity
   product: positive effector of degU-phosphate stability
   localization: cytoplasm (according to Swiss-Prot)
- epeA (BSU_40150): control of liaR-liaS activity
   product: ABC transporter, ATP-binding protein
   localization: membrane associated (via epeB) [PMID 10092453]
- epeB (BSU_40140): control of liaR-liaS activity
   product: ABC transporter, permease
   localization: cell membrane [PMID 10092453]
- epeE (BSU_40170): control of liaR-liaS activity
   product: radical SAM epimerase
   reaction: epimerization of Val-36 and Ile-44 of epeX to the D-form [PMID 28644475]
   cofactors: two 4Fe-4S clusters [PMID 28644475]; SAM [PMID 28644475]
- epeP (BSU_40160): control of liaR-liaS activity
   product: membrane protease
   reaction: processing of modified epeX, results in mature peptide (residues 33-49) [PMID 28644475]
   localization: cell membrane [PMID 10092453]
- epeX (BSU_40180): conpetition with other bacteria, control of liaR-liaS activity
   product: secreted antimicrobial peptide
   modification: modified (epimerization of Val-36 and Ile-44 to the D-forms) by the radical SAM epimerase epeE [PMID 28644475, 23106164]; processing to the mature modified peptide (epipeptide) by the membrane protease epeP [PMID 28644475]
   localization: extracellular (processing requires epeP, transport by epeA-epeB) [PMID 23106164]
- liaF (BSU_33100): control of liaR activity
   product: negative effector of liaS
   reaction: inhibitor of liaS kinase activity, maintains liaS in the phosphatase state in the absence of the stress signal [PMID 23279150]
   localization: cell membrane (according to UniProt)
- phrA (BSU_12440): control of sporulation initiation
   product: phosphatase (rapA) inhibitor
- phrC (BSU_03780): control of ComA activity
   product: phosphatase (RapC) regulator / competence and sporulation stimulating factor (CSF)
   reaction: binds to rapC, this results in the inability of rapC to interact with comA [PMID 12950917]
- phrE (BSU_25840): control of sporulation initiation
   product: phosphatase (RapE) regulator
- phrF (BSU_37470): control of ComA activity
   product: phosphatase (RapF) regulator
   reaction: binds to rapF, this results in the inability of rapF to interact with comA [PMID 15968044]
- phrG (BSU_40310): control of DegU activity
   product: phosphatase (RapG) regulator
   reaction: binds to rapG, this results in the inability of rapG to interact with degU [PMID 12950930]
- phrH (BSU_06839): control of sporulation initiation
   product: secreted regulator of the activity of phosphatase rapH
   localization: secreted as hexapeptide TDRNTT [PMID 21908671], uptake by the (oppD-oppF)-(oppB-oppC)-oppA ABC transporter [PMID 21908671]
- phrK (BSU_18920): control of comA activity
   product: phosphatase (rapK) regulator
   reaction: inhibits rapK activity [PMID 16816200]
- swrA (BSU_35230): control of degU activity
   product: swarming motility protein
   reaction: interacts with the N-terminal domain of degU to control the activity of degU [PMID 22496484]
   localization: cytoplasm (according to Swiss-Prot)
- swrAA/2 (BSU_35239): essential for swarming differentiation on solid surfaces
   product: swarming motility protein
- walH (BSU_40390): control of cell wall metabolism
   product: negative effector of walK
   localization: cell membrane (according to UniProt), spotty close to the membrane [PMID 21219466]
- walI (BSU_40380): control of cell wall metabolism
   product: negative effector of walK
   localization: cell membrane (according to UniProt), spotty close to the membrane [PMID 21219466]

Parent categories: Information processing > Regulation of gene expression > Transcription factors and their control

Sub-categories: Two-component sensor kinase; Response regulator aspartate phosphatase; Control of response regulators/ other
